A lipid-related gene of Danio rerio (LIPID MAPS Proteome Database).

EC Number: 2.3.1.23
Catalytic Activity: Acetyl-CoA + 1-alkyl-sn-glycero-3- phosphocholine = CoA + 2-acetyl-1-alkyl-sn-glycero-3- phosphocholine.
Catalytic Activity: Acyl-CoA + 1-acyl-sn-glycero-3-phosphocholine = CoA + 1,2-diacyl-sn-glycero-3-phosphocholine.
Function: Possesses both acyltransferase and acetyltransferase activities. Activity is calcium-independent. Mediates the conversion of 1-acyl-sn-glycero-3-phosphocholine (LPC) into phosphatidylcholine (PC) (By similarity). {ECO:0000250}.
Pathway: Lipid metabolism; phospholipid metabolism.
Similarity: Belongs to the 1-acyl-sn-glycerol-3-phosphate acyltransferase family. {ECO:0000305}.
Similarity: Contains 1 EF-hand domain. {ECO:0000255 PROSITE- ProRule:PRU00448}.
Subcellular Location: Endoplasmic reticulum membrane {ECO:0000250}; Single-pass type II membrane protein {ECO:0000250}. Golgi apparatus membrane {ECO:0000250}; Single-pass type II membrane protein {ECO:0000250}. Lipid droplet {ECO:0000250}. Note=May adopt a monotopic topology when embedded in the lipid monolayer of the lipid droplet, with both termini exposed to the cytoplasm. {ECO:0000250}.
KEGG pathways: Ether lipid metabolism; Glycerophospholipid metabolism
Reactome pathways: Acyl chain remodelling of PC; Acyl chain remodelling of PG
GO function: 1-acylglycerophosphocholine O-acyltransferase activity (ISS); 1-alkylglycerophosphocholine O-acetyltransferase activity (IEA); calcium ion binding (IEA)
GO process: phospholipid biosynthetic process (ISS)
GO component: endoplasmic reticulum (ISS); Golgi apparatus (ISS); integral component of membrane (IEA); lipid particle (IEA)
Domains: EF-hand domain; EF-hand domain pair; Phospholipid/glycerol acyltransferase

Together, these records describe lpcat1, lysophosphatidylcholine acyltransferase 1 (Danio rerio).